Text mining of the figure suggests these Homo sapiens genes: EGFR, GRB2, SRC

Caption: Proposed mechanism of action of 20-HETE.Notes: Mitogens and ligands of G-protein-coupled receptors activate PLA2 and induce release of arachidonic acid, which is converted by CYP4A/F to 20-HETE. Then, 20-HETE, acting presumably via Src, promotes tyrosine phosphorylation of EGFR and consequently activates the Ras-Raf-MEK-ERK cascade, which leads to the proliferation of cancer cells. One of cytoplasmic targets of ERK is I-kappaB kinase-alpha, which phosphorylates I-kappaB-alpha, resulting in the degradation of I-kappaB-alpha by the proteosome and the translocation of NFκB to the nucleus, where it positively regulates the transcription of a number of genes involved in immune and inflammatory responses including vEGF. In addition, 20-HETE also activates cAMP-dependent PKA-phosphorylase kinase-GP (glycogen phosphorylase pathway) to induce hyperglycemia. Besides, 20-HETE stimulates NADPH oxidase-derived superoxide production, which activates L-type Ca2+ channels via a PKC-dependent mechanism. Inhibitory interactions are shown by red lines with bars. Stimulatory interactions are shown by green lines with arrows. Activation of the principal signaling cascade is shown by +.Abbreviations: 20-HETE, 20-hydroxyeicosatetraenoic acid; GPCR, G protein-coupled receptor; EGFR, endothelial growth factor; PLA2, phospholipase A2; NADPH, nicotinamide adenine dinucleotide phosphate; SOS, salt overly sensitive; AA, arachidonic acid; CYP, cytochrome P450; PKC, protein kinase C; PKA, protein kinase A; PhK, phosphorylase kinase; GP, glycogen phosphorylase pathway; cAMP, cyclic adenosine monophos phate; MEK, MAP kinase kinase; ERK, extracellular signal-regulated kinases; IκBα, I-kappaB-alpha; NFκB, nuclear factor-kappaB; VEGF, vascular endothelial growth factor; HET0016, N-Hydroxy-N′-(4-butyl-2-methylphenyl) formamidine; WIT002, 20-hydroxyeicosa-6(Z),15(Z)-dienoic acid.
Paper: Targeting 20-HETE producing enzymes in cancer – rationale, pharmacology, and clinical potential. Anna Alexanian, et al. Onco Targets Ther. 2013;6:243-255. PMC3615879, F4
Pathway figure: Action of 20-HETE.Notes: Mitogens and ligands of G-protein-coupled receptors activate PLA2 and induce release of arachidonic acid, which is converted by CYP4A/F to 20-HETE
